2,4-thiazolidinedione
Rattus norvegicus, Comparative Toxicogenomics Database, MeSH C089946

2,4-thiazolidinedione results in increased expression of mRNA:
- Pparg, Slc2a4 (PMID 20724125)
